NECAP1: innate immunity interactions
Curated in InnateDB. Organism: Homo sapiens.

- APP physically associates with NECAP1 (physical association). protein array, PMID 21832049